MNXR144797: Isobranched phosphatidylethanolamine synthesis

Reaction: Isobranched phosphatidylethanolamine = 0.0003477 Diisoheptadecanoylphosphatidylethanolamine + 0.0003618 Diisohexadecanoylphosphatidylethanolamine + 0.0003771 Diisopentadecanoylphosphatidylethanolamine + 0.0003937 Diisotetradecanoylphosphatidylethanolamine
Not balanced or not checked.
Compounds:
- Isobranched phosphatidylethanolamine (MNXM18747; seedM:cpd16674)
- Diisoheptadecanoylphosphatidylethanolamine (MNXM7305; seedM:cpd15695)
- Diisohexadecanoylphosphatidylethanolamine (MNXM7306; seedM:cpd15700)
- Diisopentadecanoylphosphatidylethanolamine (MNXM7307; seedM:cpd15698)
- Diisotetradecanoylphosphatidylethanolamine (MNXM7308; seedM:cpd15697)

The same reaction in each source database:
- ModelSEED rxn12466 (Isobranched phosphatidylethanolamine synthesis): 0.0003477 Diisoheptadecanoylphosphatidylethanolamine + 0.0003937 Diisotetradecanoylphosphatidylethanolamine + 0.0003771 Diisopentadecanoylphosphatidylethanolamine + 0.0003618 Diisohexadecanoylphosphatidylethanolamine = Isobranched phosphatidylethanolamine
